Reaction: Ethanol + NADP+ <-> H+ + NADPH + Acetaldehyde (SABIO-RK)

Cavia porcellus: carbonyl reductase (NADPH) (EC 1.1.1.184). Source: Purification and characterization of a novel pyrazole-sensitive carbonyl reductase in guinea pig lung (PMID 6753749).
  Acetaldehyde + NADPH => Ethanol + NADP+; tissue lung; rate law Michaelis-Menten; pH 6, 25 °C; Vmax 0.0001213 katal g^-1, concentration(NADPH) 8e-05 M, Km(Acetaldehyde) 3.9e-05 M
Cupriavidus necator: alcohol dehydrogenase (EC 1.1.1.1).
  Acetaldehyde + NADPH + H+ => Ethanol + NADP+; rate law Michaelis-Menten; pH 5.8, 30 °C; Km(NADPH) 5.3e-05 M, concentration(unknown compound) 7e-05 to 0.0002 mg/ml
  Acetaldehyde + NADPH + H+ => Ethanol + NADP+; rate law Michaelis-Menten; pH 5.8, 30 °C; concentration(unknown compound) 7e-05 to 0.0002 mg/ml, Km(Acetaldehyde) 0.00069 M
Kluyveromyces lactis: alcohol dehydrogenase (EC 1.1.1.1), ADH3 (P49384). Source: Kinetic properties of native and mutagenized isoforms of mitochondrial alcohol dehydrogenase III purified from Kluyveromyces lactis (PMID 15556281).
  Ethanol + NADP+ => Acetaldehyde + NADPH; pH 8, 25 °C; Km(NADP+) 0.00264 M, kcat/Km(NADP+) 7333 M^-1 s^-1, kcat 19.33 s^-1, concentration(NADP+) 5e-05 to 0.02 M
  NADP+ + Ethanol => Acetaldehyde + NADPH
  NADP+ + Ethanol => NADPH + Acetaldehyde
  NADPH + Acetaldehyde => Ethanol + NADP+
  Acetaldehyde + NADPH => Ethanol + NADP+
  Acetaldehyde + NADPH => NADP+ + Ethanol
  NADPH + Acetaldehyde => NADP+ + Ethanol; pH 8, 25 °C; kcat/Km(NADPH) 1.348e+05 M^-1 s^-1, kcat 28.33 s^-1, Km(NADPH) 0.00021 M, concentration(NADPH) 2e-05 to 0.0004 M
Pyrococcus furiosus: alcohol dehydrogenase (EC 1.1.1.1), adhA (O73949). Source: Genetic and biochemical characterization of a short-chain alcohol dehydrogenase from the hyperthermophilic archaeon Pyrococcus furiosus (PMID 11358525).
  NADP+ + Ethanol => H+ + NADPH + Acetaldehyde
Rana perezi: alcohol dehydrogenase (NADP+) (EC 1.1.1.2), ADH8 (O57380). Source: Crystal structure of the vertebrate NADP(H)-dependent alcohol dehydrogenase (ADH8) (PMID 12818203).
  Ethanol + NADP+ => H+ + Acetaldehyde + NADPH; pH 10, 25 °C; concentration(NADP+) 0.0012 M, concentration(Ethanol) 0 to 1 M, Km(Ethanol) 0.6 M
Saccharomyces cerevisiae: alcohol dehydrogenase (NADP+) (EC 1.1.1.2). Source: Purification and characterization of a novel NADP-dependent branched-chain alcohol dehydrogenase from Saccharomyces cerevisiae (PMID 9327572).
  NADPH + Acetaldehyde + H+ => Ethanol + NADP+; rate law Michaelis-Menten; pH 6.7, 30 °C; Km(Acetaldehyde) 0.158 M, kcat/Km(Acetaldehyde) 36 M^-1 s^-1, kcat 5.6 s^-1, concentration(NADPH) 0.00015 M
Sus scrofa: alcohol dehydrogenase (NADP+) (EC 1.1.1.2), AKR1A1 (P50578). Source: The purification and properties of an NADPH-linked aldehyde reductase from pig brain (PMID 4145890).
  H+ + NADPH + Acetaldehyde => NADP+ + Ethanol; tissue brain; pH 7.2, 30 °C; Km(Acetaldehyde) 1 M, concentration(NADPH) 0.00015 M